Type: protein
Organism: Homo sapiens

Targets:
1. [this protein] up-regulates IFNLR1 by binding. PMID 12469119
2. [this protein] up-regulates IL10RB by binding. PMID 12469119

Regulator: IFNL1
Identifier: Q8IU54
Protein name: Interferon lambda-1